Gsta1, Nrf2, Fasn, Nqo1, Gsta4, Chac1, Ddit3, G6pc1, Acacb mouse PMID:36421460
Organism: Mus musculus
Type: Gene Ontology causal activity model
Gene products: Acacb, Chac1, Ddit3, Fasn, G6pc1, Gsta1, Gsta4, Nfe2l2, Nqo1

Activities in causal order:
1. activity of Nfe2l2 [PMID 36421460]
   is causally upstream of or within step 2 (response to caloric restriction) [PMID 36421460]

2. response to caloric restriction
   occurs in: embryo [PMID 36421460]

3. activity of Nqo1 [PMID 36421460]
   is causally upstream of or within step 4 (response to caloric restriction) [PMID 36421460]

4. response to caloric restriction
   occurs in: embryo [PMID 36421460]

5. activity of Gsta1 [PMID 36421460]
   is causally upstream of or within step 6 (response to caloric restriction) [PMID 36421460]

6. response to caloric restriction
   occurs in: embryo [PMID 36421460]

7. activity of Gsta4 [PMID 36421460]
   is causally upstream of or within step 8 (response to caloric restriction) [PMID 36421460]

8. response to caloric restriction
   occurs in: embryo [PMID 36421460]

9. activity of Ddit3 [PMID 36421460]
   is causally upstream of or within step 10 (response to caloric restriction) [PMID 36421460]

10. response to caloric restriction
   occurs in: embryo [PMID 36421460]

11. activity of G6pc1 [PMID 36421460]
   is causally upstream of or within step 12 (response to caloric restriction) [PMID 36421460]

12. response to caloric restriction
   occurs in: embryo [PMID 36421460]

13. activity of Acacb [PMID 36421460]
   is causally upstream of or within step 14 (response to caloric restriction) [PMID 36421460]

14. response to caloric restriction
   occurs in: embryo [PMID 36421460]

15. activity of Fasn [PMID 36421460]
   is causally upstream of or within step 16 (response to caloric restriction) [PMID 36421460]

16. response to caloric restriction
   occurs in: embryo [PMID 36421460]

17. activity of Nfe2l2 [PMID 36421460]
   is causally upstream of or within step 18 (gene expression) [PMID 36421460]

18. gene expression
   input: Nqo1 [PMID 36421460]; Gsta1 [PMID 36421460]
   occurs in: embryo [PMID 36421460]

19. activity of Chac1 [PMID 36421460]
   is causally upstream of or within step 20 (response to caloric restriction) [PMID 36421460]

20. response to caloric restriction
   occurs in: embryo [PMID 36421460]